Sanguilutine
KEGG compound C12228

[Properties]
Formula: C23H24NO5
Exact mass: 394.1654
Mol weight: 394.44

[Cross-references]
PubChem: 14373
KNApSAcK: C00024662 C00049010
NIKKAJI: J227.575I
